EC 4.2.1.35: (R)-2-methylmalate dehydratase

Reaction catalysed:
- (3R)-citramalate = 2-methylmaleate + H2O
Other names: citraconate hydratase
Class: Lyases (EC 4.-.-.-) > Carbon-oxygen lyases (EC 4.2.-.-) > Hydro-lyases (EC 4.2.1.-)
Rhea reactions: (3R)-citramalate = 2-methylmaleate + H2O (RHEA:22332); 2-methylmaleate + H2O = (2R,3S)-3-methylmalate (RHEA:42424)
Cofactors recorded on its proteins: [4Fe-4S] cluster (1)
Pathways recorded on its proteins:
- Amino-acid biosynthesis; L-leucine biosynthesis; L-leucine from 3-methyl-2-oxobutanoate (2)
- Amino-acid biosynthesis; L-isoleucine biosynthesis; 2-oxobutanoate from pyruvate (2)

Swiss-Prot proteins (2 in 1 organisms):
- Methanocaldococcus jannaschii (strain ATCC 43067 / DSM 2661 / JAL-1 / JCM 10045 / NBRC 100440) (Methanococcus jannaschii): leuC (P81291), leuD (Q58673)
